Organism: Human herpesvirus 1 (strain 17) (HHV-1) (Human herpes simplex virus 1)
Source: UbiBrowser, known E3 ligase substrates

Substrates (23):
- ARID3A: PMID 32416261
- ATRX: PMID 22787211
- BEND3: PMID 32416261
- CENPA: PMID 22199232
- CENPB: PMID 22199232
- CENPC: PMID 32416261
- ETV6: PMID 32416261
- ICP0: PMID 32416261
- IFI16: PMID 23427152
- MBD1: PMID 32416261
- MORC3: PMID 32416261
- NACC1: PMID 32416261
- NACC2: PMID 32416261
- PML: PMID 22199232
- PRKDC: PMID 32416261
- RNF168: PMID 32416261
- RNF8: PMID 32416261
- SP100: PMID 32416261
- TP53: PMID 22199232
- USP7: PMID 32416261
- ZBTB10: PMID 32416261
- ZBTB38: PMID 32416261
- ZBTB4: PMID 32416261

E3 family: RING
E3 ubiquitin ligase: ICP0
